MNXR143466: D-phenylalanine:quinone oxidoreductase (deaminating)

Reaction: Quinone (MNXM1776) + D-phenylalanine (MNXM2365) + H2O (WATER) = a quinol (MNXM4100) + NH4(+) (MNXM729302) + 3-phenylpyruvate (MNXM730221)
Not balanced or not checked.
Compounds:
- Quinone (MNXM1776; keggC:C15602)
- D-phenylalanine (MNXM2365; chebi:57981), C9H11NO2, charge 0, SMILES [NH3+][C@H](CC1=CC=CC=C1)C(=O)[O-]
- H2O (WATER; mnx:WATER), H2O, charge 0, SMILES [H]O[H]
- a quinol (MNXM4100; metacycM:Reduced-Quinones), C6H2O2*4, charge 0, SMILES [*]C1=C([*])C(O)=C([*])C([*])=C1O
- NH4(+) (MNXM729302; chebi:28938), H4N, charge 1, SMILES [H][N+]([H])([H])[H]
- 3-phenylpyruvate (MNXM730221; chebi:18005), C9H7O3, charge -1, SMILES O=C([O-])C(=O)CC1=CC=CC=C1
EC numbers: 1.4.5.1 (D-amino acid dehydrogenase (quinone))

The same reaction in each source database:
- KEGG R01374 (D-phenylalanine:quinone oxidoreductase (deaminating)): D-Phenylalanine + H2O + Quinone <=> Phenylpyruvate + Ammonia + Hydroquinone
